Cyba (MGI:MGI:1316658)
GO-CAM causal activity model. Organism: Mus musculus.

Annotated activities:
- Cyba acts causally upstream of or within positive regulation of mucus secretion [mutant phenotype: PMID 24185898]
- Cyba acts causally upstream of or within regulation of release of sequestered calcium ion into cytosol [mutant phenotype: PMID 24185898]
- Cyba acts causally upstream of or within reactive oxygen species metabolic process (occurs in colon epithelial cell) [mutant phenotype: PMID 24185898]
Other statements:
- Cyba (located in cytoplasm) [direct assay: PMID 15850784]
- Cyba (located in endosome (part of colon epithelial cell)) [direct assay: PMID 24185898]
- Cyba (located in mitochondrion (part of brain)) [high throughput direct assay: PMID 14651853]
- Cyba (located in mitochondrion (part of liver)) [high throughput direct assay: PMID 14651853]
- Cyba (located in mitochondrion (part of metanephros)) [high throughput direct assay: PMID 14651853]